MNXR162010: Phospholipid: diacylglycerol acyltransferase (16:0/16:1(9Z)/16:1(9Z))

Reaction: 1,2-Diacyl-sn-glycerol(16:0/16:1(9Z)) (MNXM1091511) + Phosphatidylethanolamine(18:2(9Z,12Z)/16:1(9Z)) (MNXM1093890) = 1-18:2(9Z,12Z)-2-lysophosphatidylethanolamine (MNXM1091656) + Triacylglycerol (16:0/16:1(9Z)/16:1(9Z)) (MNXM1094177)
Not balanced or not checked.
Compounds:
- 1,2-Diacyl-sn-glycerol(16:0/16:1(9Z)) (MNXM1091511; biggM:12dgr1601619Z)
- Phosphatidylethanolamine(18:2(9Z,12Z)/16:1(9Z)) (MNXM1093890; biggM:pe182n61619Z)
- 1-18:2(9Z,12Z)-2-lysophosphatidylethanolamine (MNXM1091656; biggM:1agpe182)
- Triacylglycerol (16:0/16:1(9Z)/16:1(9Z)) (MNXM1094177; biggM:tag1601619Z1619Z)

The same reaction in each source database:
- BiGG PLDAGAT_PALM_HDE_HDE_PE_16_c (Phospholipid: diacylglycerol acyltransferase (16:0/16:1(9Z)/16:1(9Z))): 1-18:2(9Z,12Z)-2-lysophosphatidylethanolamine + Triacylglycerol (16:0/16:1(9Z)/16:1(9Z)) = 1,2-Diacyl-sn-glycerol(16:0/16:1(9Z)) + Phosphatidylethanolamine(18:2(9Z,12Z)/16:1(9Z))
